Automatic matches of the figure's words to Homo sapiens gene names (unchecked): CTH, SELE, CBL

Caption: DEGs in selenium metabolic pathways of KEGG metabolic pathway map. Green indicates down-regulated genes, red indicates up-regulated genes, and white indicates no significant change in gene expression levels
Paper: Effects of Selenium Content on Growth, Antioxidant Activity, and Key Selenium-Enriched Gene Expression in Alfalfa Sprouts. Yaru Ren, et al. Foods. 2024 Jul;13(14). PMC11276560, F5
Pathway figure: DEGs in selenium metabolic pathways of KEGG metabolic pathway map
